A mathematical model


Species
- K: initial 0
- KKPP: initial 0.399846
- KKKPP: initial 0
- KP: initial 0
- KPase: initial 0.277432
- KPKPase: initial 0
- KPKKPP: initial 0
- KPP: initial 0.966916
- KPPKPase: initial 0

Reactions
1. J0: K + KKPP => KKKPP
   rate = a1 * K * KKPP
2. J1: KKKPP => K + KKPP
   rate = d1 * KKKPP
3. J2: KKKPP => KP + KKPP
   rate = k1 * KKKPP
4. J3: KP + KPase => KPKPase
   rate = a2 * KP * KPase
5. J4: KPKPase => KP + KPase
   rate = d2 * KPKPase
6. J5: KPKPase => K + KPase
   rate = k2 * KPKPase
7. J6: KP + KKPP => KPKKPP
   rate = a3 * KP * KKPP
8. J7: KPKKPP => KP + KKPP
   rate = d3 * KPKKPP
9. J8: KPKKPP => KPP + KKPP
   rate = k3 * KPKKPP
10. J9: KPP + KPase => KPPKPase
   rate = a4 * KPP * KPase
11. J10: KPPKPase => KPP + KPase
   rate = d4 * KPPKPase
12. J11: KPPKPase => KP + KPase
   rate = k4 * KPPKPase

Parameters
a1 = 1870.65; d1 = 502.754; k1 = 36.9557; a2 = 1477.69; d2 = 321.981; k2 = 722.361; a3 = 2583.11; d3 = 46.555; k3 = 195.807; a4 = 4351.51; d4 = 31.1571; k4 = 117.258

This is Qiao2007_MAPK_Signaling_Bistable (BioModels MODEL6185511733).

Publication: PMID 17907797